Overlapping transcripts
Organism: Homo sapiens
Source: HGNC, mainclass

Members (2):
- SLIRP-OT1, SPANXA2-OT1